Pentose phosphate pathway|pentose phosphate pathway|purine metabolism in Clostridium acetobutylicum ATCC 824
Subsystem of OptFlux repository model iCAC490, a genome-scale metabolic model of Clostridium acetobutylicum ATCC 824. It holds 1 reaction and 1 gene.

1. D-Ribose 1,5-phosphomutase (R01057), EC 5.4.2.7
   0.01 H+ + alpha-D-Ribose 1-phosphate <=> D-Ribose 5-phosphate  (cytoplasm)
   Genes: CAC2065